Regulon: GguR regulon
Species: Comamonas testosteroni KF-1
Database: RegPrecise 3
Biological process: Glucarate utilization; Galactarate utilization; Galacturonate utilization; Glucuronate utilization
Regulator family: GntR/Others
Regulator locus tag: CtesDRAFT_4119
Regulog: GguR - Comamonadaceae
Regulator type: Transcription factor
Size: 11 genes in 3 operons
Method: comparative genomics reconstruction; positions are relative to the first gene's start codon

Regulated operons:
- tctC1-kdgD-tctC3-CtesDRAFT_4123-serA-gudD-kgsD. Site: TAGTTGTATGATGACTG at -41 (score 4.4). Genes: tctC1 (CtesDRAFT_4120): Tripartite tricarboxylate transporter family receptor, putative transporter for uronates; kdgD (CtesDRAFT_4121): 5-dehydro-4-deoxyglucarate dehydratase (EC 4.2.1.41); tctC3 (CtesDRAFT_4122): Tripartite tricarboxylate transporter family receptor, putative transporter for uronates; CtesDRAFT_4123: Uncharacterized protein UPF0065; serA (CtesDRAFT_4211): D-3-phosphoglycerate dehydrogenase (EC 1.1.1.95); gudD (CtesDRAFT_4124): Glucarate dehydratase (EC 4.2.1.40); kgsD (CtesDRAFT_4125): Alpha-ketoglutaric semialdehyde dehydrogenase (EC 1.2.1.26).
- gudD2-tctC2-garD. Site: CAGTTGTACGACAACAT at -80 (score 5.5). Genes: gudD2 (CtesDRAFT_4118): Glucarate dehydratase (EC 4.2.1.40); tctC2 (CtesDRAFT_4117): Tripartite tricarboxylate transporter family receptor, putative transporter for uronates; garD (CtesDRAFT_4116): D-galactarate dehydratase (EC 4.2.1.42).
- gguR. Site: ATGTTGTCGTACAACTG at -38 (score 5.5). Genes: gguR (CtesDRAFT_4119): Predicted D-glucarate or D-galactorate utilization regulator, GntR family.
